EC 6.3.2.6: phosphoribosylaminoimidazolesuccinocarboxamide synthase (BRENDA) (part 2 of 2)
Reaction: ATP + 5-amino-1-(5-phospho-D-ribosyl)imidazole-4-carboxylate + L-aspartate = ADP + phosphate + (S)-2-[5-amino-1-(5-phospho-D-ribosyl)imidazole-4-carboxamido]succinate

Goswami, M.T.; Chen, G.; Chakravarthi, B.V.; Pathi, S.S.; Anand, S.K.; Carskadon, S.L.; Giordano, T.J.; Chinnaiyan, A.M.; Thomas, D.G.; Palanisamy, N.; Beer, D.G.; Varambally, S. Role and regulation of coordinately expressed de novo purine biosynthetic enzymes PPAT and PAICS in lung cancer (2015), Oncotarget, 6, 23445-23461 .
Organisms: Homo sapiens
Natural substrates and products: ATP + 5-amino-1-(5-phospho-D-ribosyl)imidazole-4-carboxylate + L-aspartate -> ADP + phosphate + (S)-2-[5-amino-1-(5-phospho-D-ribosyl)imidazole-4-carboxamido]succinate
Cofactors: ATP
Metals and ions: Mg2+ (required)
Function: metabolism (increased expression of the enzymes of de novo purine biosynthetic pathway in lung adenocarcinomas, phosphoribosyl amidotransferase (PPAT), phosphoribosylaminoimidazole carboxylase, and phosphoribosylaminoimidazole succinocarboxamide synthetase (PAICS). Modulation of PPAT and PAICS or glutamine treatment alters pyruvate kinase (PK) activity, overview); physiological function (enzyme phosphoribosylaminoimidazole succinocarboxamide synthetase (PAICS) produces the intermediary metabolite N-succinyl-5-aminoimidazole-4-carboxamide-1-ribose-5'-phosphate (SAICAR), known to activate pyruvate kinase isoform PKM2 under glucose-depleted condition. Increased expression of the enzymes of de novo purine biosynthetic pathway in lung adenocarcinomas, phosphoribosyl amidotransferase (PPAT), phosphoribosylaminoimidazole carboxylase, and PAICS. PAICS shows increased expression with disease progression and is significantly associated with poor prognosis. Altering PPAT and PAICS expression modulates pyruvate kinase activity, cell proliferation and invasion. Regulation of both PPAT and PAICS and pyruvate kinase activity by L-glutamine, a co-substrate for PPAT. PPAT and PAICS genes are necessary for lung tumorigenesis)
Expression: up-regulated (regulation of both phosphoribosyl amidotransferase (PPAT) and phosphoribosylaminoimidazole succinocarboxamide synthetase (PAICS), and of pyruvate kinase activity, by L-glutamine, a co-substrate for PPAT. A glutamine antagonist, 6-diazo-5-oxo-L-norleucine (DON) blocks glutamine mediated induction of PPAT and PAICS as well as reduced pyruvate kinase activity, which is completely reversible by addition of L-glutamate)
Source tissue: A-549 cell; H-661 cell; H-838 cell; lung; lung adenocarcinoma cell (quantitative real-time RT-PCR measurement of purine biosynthesis metabolism enzymes PPAT, PAICS, PKM2 and PKM1 transcripts in lung adenocarcinomas, overview)
Cloning: gene PAICS, quantitative real-time RT-PCR enzyme expression analysis
Names used: PAICS

Suparmin, A.; Kato, T.; Dohra, H.; Park, E.Y. Insight into cordycepin biosynthesis of Cordyceps militaris comparison between a liquid surface culture and a submerged culture through transcriptomic analysis (2017), PLoS ONE, 12, e0187052 .
Organisms: Cordyceps militaris, Cordyceps militaris CM01
Protein: cns2 (G3JF09) [Cordyceps militaris, Cordyceps militaris CM01]
Natural substrates and products: ATP + 5-amino-1-(5-phospho-D-ribosyl)imidazole-4-carboxylate + L-aspartate -> ADP + phosphate + (S)-2-[5-amino-1-(5-phospho-D-ribosyl)imidazole-4-carboxamido]succinate [Cordyceps militaris, Cordyceps militaris CM01]
Cofactors: ATP [Cordyceps militaris]
Metals and ions: Mg2+ (required) [Cordyceps militaris]
Function: metabolism (the enzyme is involved in the purine nucleotide metabolism, catalyzing the formation pf a pecursor of cordycepin) [Cordyceps militaris]
Expression: up-regulated (phosphoribosylaminoimidazole-succinocarboxamide (SAICAR) synthase is significantly upregulated in the liquid surface culture compared to submerged culture) [Cordyceps militaris]
Source tissue: phosphoribosylaminoimidazole-succinocarboxamide (SAICAR) synthase in purine nucleotide metabolism is highly upregulated in the liquid surface culture compared to submerged culture [Cordyceps militaris]; mycelium (mycelia formation in the liquid surface culture) [Cordyceps militaris]
Cloning: gene CCM_02686, quantitative expression analysis [Cordyceps militaris]
Names used: CCM_04437 (gene name, UniProt) [Cordyceps militaris]; phosphoribosylaminoimidazole-succinocarboxamide synthase [Cordyceps militaris]; SAICAR synthase [Cordyceps militaris]

Tuntland, M.L.; Wolf, N.M.; Fung, L.W. Differences in the purification and solution properties of PurC gene products from Streptococcus pneumoniae and Bacillus anthracis (2015), Protein Expr. Purif., 114, 143-148 .
Organisms: Bacillus anthracis, Streptococcus pneumoniae, Streptococcus pneumoniae ATCC BAA-334 / TIGR4
Protein: purC (Q81ZH5) [Bacillus anthracis]; purC (Q07296) [Streptococcus pneumoniae, Streptococcus pneumoniae ATCC BAA-334 / TIGR4]
Natural substrates and products: ATP + 5-amino-1-(5-phospho-D-ribosyl)imidazole-4-carboxylate + L-aspartate -> ADP + phosphate + (S)-2-[5-amino-1-(5-phospho-D-ribosyl)imidazole-4-carboxamido]succinate [Streptococcus pneumoniae, Bacillus anthracis, Streptococcus pneumoniae ATCC BAA-334 / TIGR4]
Cofactors: ATP [Streptococcus pneumoniae, Bacillus anthracis]
Metals and ions: Mg2+ (required) [Streptococcus pneumoniae, Bacillus anthracis]
Function: metabolism (4-(N-succino)-5-aminoimidazole-4-carboxamide ribonucleotide synthetase (PurC) is a key enzyme in the de novo purine biosynthetic pathway of bacteria) [Streptococcus pneumoniae, Bacillus anthracis]; analysis of the dimer structure of enzyme SpPurC, PDB ID 4FE2. Structure comparisons of Streptococcus pneumoniae and Bacillus anthracis PurC enzymes, overview [Streptococcus pneumoniae]; modeling of the quaternary structure of dimeric enzyme BaPurC, based on the dimer structure of Streptococcus pneumoniae SpPurC, PDB ID 4FE2. Structure comparisons of Streptococcus pneumoniae and Bacillus anthracis PurC enzymes, overview [Bacillus anthracis]
Subunits: dimer (2 * 29166, sequence calculation, 2 * 29035, mass spectrometry) [Streptococcus pneumoniae]; dimer (2 * 29701, sequence calculation, 2 * 29569, mass spectrometry) [Bacillus anthracis]; analysis of the dimer structure of enzyme SpPurC, PDB ID 4FE2 [Streptococcus pneumoniae]; modeling of the quaternary structure of dimeric enzyme BaPurC, based on the dimer structure of Streptococcus pneumoniae SpPurC, PDB ID 4FE2 [Bacillus anthracis]
Molecular weight: 55000 Da (recombinant enzyme, gel filtration) [Bacillus anthracis]; 56000 Da (recombinant enzyme, gel filtration) [Streptococcus pneumoniae]
pH optimum: 8 (assay at) [Streptococcus pneumoniae, Bacillus anthracis]
Temperature optimum: 25 °C (assay at) [Streptococcus pneumoniae, Bacillus anthracis]
Cloning: gene purC, recombinant expression of His-tagged enzyme in Escherichia coli strain BL21-CodonPlus (DE3)-RIL [Streptococcus pneumoniae, Bacillus anthracis]
Purification: recombinant His-tagged enzyme from Escherichia coli strain BL21-CodonPlus (DE3)-RIL by nickel affinity chromatography and gel filtration [Streptococcus pneumoniae, Bacillus anthracis]
Application: drug development (4-(N-succino)-5-aminoimidazole-4-carboxamide ribonucleotide synthetase (PurC) is an ideal target for the discovery of antimicrobials against the pathogen) [Streptococcus pneumoniae, Bacillus anthracis]
Names used: 4-(N-succino)-5-aminoimidazole-4-carboxamide ribonucleotide synthetase [Streptococcus pneumoniae, Bacillus anthracis]; BaPurC [Bacillus anthracis]; PurC [Streptococcus pneumoniae, Bacillus anthracis]; spPurC [Streptococcus pneumoniae]

Tuntland, M.L.; Fung, L.W. Substrate independent ATPase activity may complicate high throughput screening (2016), Anal. Biochem., 510, 18-20 .
Organisms: Bacillus anthracis
Protein: purC (Q81ZH5)
Natural substrates and products: ATP + 5-amino-1-(5-phospho-D-ribosyl)imidazole-4-carboxylate + L-aspartate -> ADP + phosphate + (S)-2-[5-amino-1-(5-phospho-D-ribosyl)imidazole-4-carboxamido]succinate
Substrates and products: ATP + H2O -> ADP + phosphate; usage of the malachite green assay screening method for detection of inhibitors of SAICAR synthetase (PurC). A gradual increase in inaorganic phosphate occurs in positive control samples over the course of the day. Further investigation indicates that hydrolysis of ATP catalyzed by PurC, rather than substrate-related phosphate release, is responsible for a partial contribution to the signals in the control samples. Thus substrate-independent ATPase activity may complicate high throughput screening
Metals and ions: Mg2+ (required)
Inhibitors (-): malachite green assay (MGA) in a high throughput screening (HTS) setup to identify compounds that inhibit the activity of Bacillus anthracis PurC (BaPurC)
KM: kinetics
Function: metabolism (SAICAR synthetase (PurC) is involved in de novo purine biosynthesis); physiological function (the enzyme catalyzes direct activation of the carboxylate of CAIR by the gamma-phosphate of ATP, leading to the formation of products, SAICAR, ADP and phosphate)
pH optimum: 8 (assay at)
Temperature optimum: 25 °C (assay at)
Names used: ATPase; BaPurC; PurC; SAICAR synthetase